Text mining of the figure suggests these Homo sapiens genes: DGCR8, DROSHA, AGO1, AGO4, AGO2, AGO3, RAN

Caption: MicroRNA biogenesis through a canonical and non-canonical pathway. In the canonical pathway the pri-miRNA is processed by DROSHA and DGCR8 to form pre-miRNA which then is exported to the cytoplasm via exportin-5, wherein the cytoplasm this pre-miRNA is processed by DICER-1 which gives rise to miRNA duplex. This miRNA duplex is then incorporated into RISC together with an argonaute protein to form mature miRNA. This mature miRNA then binds with an mRNA in the processing body where mRNA decay happens. On the contrary, in the non-canonical pathway, the pre-miRNA is generated from mitrons by DBR1. This pre-miRNA is transported by exportin-5 and enters the canonical pathway. DROSHA, Class 2 ribonucleaseIIIenzyme; DGCR8, DiGeorge syndrome critical region 8 gene; DBR1, Debranching enzyme; XPO-5, Exportin-5; DICER, ribonucleaseIIIenzyme; AGO, Argonaute protein; RISC, RNA-Induced Silencing complex; P-Body, Processing Body.
Paper: Approaches Toward Targeting Matrix Metalloproteases for Prognosis and Therapies in Gynecological Cancer: MicroRNAs as a Molecular Driver. Anuradha Pandit, et al. Front Oncol. 2021;11:720622. PMC8821656, F1
Pathway figure: Approaches Toward Targeting Matrix Metalloproteases for Prognosis and Therapies in Gynecological Cancer: MicroRNAs as a Molecular Driver
